JNK cascade ( IL-1 signaling pathway (through JNK cascade) )

Organism: Homo sapiens
Source: INOH (Pathway Commons 12) MI0019137; GO: JNK cascade (GO:0007254)

Evidence (PubMed): 11460167, 12620219

Steps in order:

Step 1: Phosphorylation reaction
Inputs: MKK6
Outputs: MKK6_p {phosphorylated at 211, phosphorylated at 207}
Compartment: cytosol
Catalyst: TAK1_p_act {phosphorylated}
Where:
  MKK6: any of MAP2K6
  MKK6_p: any of MAP2K6
  TAK1_p_act: family of Homo sapiens MAP3K7; Caenorhabditis elegans mom-4
Evidence (PubMed): 11460167, 12217523, 12620219, 14665666
Followed by: step 2

Step 2: Phosphorylation
Inputs: JNK + p38
Outputs: p38_p {phosphorylated} + JNK_p {phosphorylated}
Compartment: cytosol
Catalyst: MKK6_p {phosphorylated at 211, phosphorylated at 207}, obsolete activation of JUN kinase activity
Where:
  JNK: any of MAPK8, MAPK9, MAPK10
  p38: any of MAPK14, MAPK13, MAPK12, MAPK11
  p38_p: any of MAPK14, MAPK13, MAPK12, MAPK11
  JNK_p: any of MAPK8, MAPK9, MAPK10
Evidence (PubMed): 11274345, 11460167, 14665666, 12620219
Followed by: step 3

Step 3: Translocation
Inputs: JNK_p {phosphorylated} [cytosol]
Outputs: JNK_p {phosphorylated} [nucleus]
Regulated by: nuclear pore complex [nuclear membrane]
Evidence (PubMed): 12620219, 14665666
Followed by: step 4

Step 4: Phosphorylation reaction
Inputs: c-JUN
Outputs: c-JUN_p {phosphorylated at 63, phosphorylated at 73}
Compartment: nucleus
Catalyst: JNK_p {phosphorylated}, JUN phosphorylation
Where:
  c-JUN: any of JUN
  c-JUN_p: any of JUN
Evidence (PubMed): 11460167, 12620219, 14665666

Participating genes (10): JUN, MAP2K6, MAP3K7, MAPK10, MAPK11, MAPK12, MAPK13, MAPK14, MAPK8, MAPK9
Caenorhabditis elegans genes: mom-4